Organism: Hyphomonas neptunium (strain ATCC 15444)

Sub-pathway: 1-deoxy-D-xylulose 5-phosphate from D-glyceraldehyde 3-phosphate and pyruvate
Step 1 of 1: 1-deoxy-D-xylulose-5-phosphate synthase, gene dxs (HNE_1838), UniProt Q0C154, EC 2.2.1.7
  D-glyceraldehyde 3-phosphate + pyruvate + H(+) = 1-deoxy-D-xylulose 5-phosphate + CO2 [RHEA:12605]
  Cofactors: Mg(2+), thiamine diphosphate
  Evidence for the pathway: by sequence model

Pathway: 1-deoxy-D-xylulose 5-phosphate biosynthesis (metabolic intermediate biosynthesis) in Hyphomonas neptunium (strain ATCC 15444).
